LENG8-AS1 (Homo sapiens): relations recorded in Comparative Toxicogenomics Database

LENG8-AS1 is affected by gold molecular entity [PMID 34973136]; sodium arsenite [PMID 34032870].